Reaction catalysed:
- Ni-sirohydrochlorin a,c-diamide + 3 AH2 + ATP + H2O = 15,17(3)-seco-F430-17(3)-acid + 3 A + ADP + phosphate
Rhea reactions: Ni-sirohydrochlorin a,c-diamide + 3 AH2 + ATP + H2O = 15,17(3)-seco-F430-17(3)-acid + 3 A + ADP + phosphate (RHEA:52900)
Cofactors recorded on its proteins: [4Fe-4S] cluster (6)

Swiss-Prot proteins (6 in 4 organisms):
- Methanocaldococcus jannaschii (strain ATCC 43067 / DSM 2661 / JAL-1 / JCM 10045 / NBRC 100440) (Methanococcus jannaschii): cfbD (Q58818)
- Methanosarcina acetivorans (strain ATCC 35395 / DSM 2834 / JCM 12185 / C2A): cfbC (Q8TJZ9), cfbD (Q8TJZ8)
- Methanosarcina barkeri (strain Fusaro / DSM 804): cfbC (Q46FL1), cfbD (Q46FL2)
- Methanothermobacter thermautotrophicus (strain ATCC 29096 / DSM 1053 / JCM 10044 / NBRC 100330 / Delta H) (Methanobacterium thermoautotrophicum): cfbD (O27566)

This is EC 6.3.3.7, Ni-sirohydrochlorin a,c-diamide reductive cyclase.
Class: Ligases (EC 6.-.-.-) > Forming carbon-nitrogen bonds (EC 6.3.-.-) > Cyclo-ligases (EC 6.3.3.-)
Comments:
- The enzyme, studied from the methanogenic archaeon Methanosarcina acetivorans, participates in the biosynthesis of the nickel-containing tetrapyrrole cofactor coenzyme F430, which is required by EC 2.8.4.1.
